Pathway figure: Scheme of chorismate synthesis from aromatic amino acids (tyrosine and phenylalanine) or the shikimate pathway
Paper: Prenylquinones in Human Parasitic Protozoa: Biosynthesis, Physiological Functions, and Potential as Chemotherapeutic Targets. Ignasi B. Verdaguer, et al. Molecules. 2019 Oct;24(20):3721. PMC6832408, F2
Possible Mus musculus genes, matched automatically to the figure's text: pr, Cs, Cm

Caption: Scheme of chorismate synthesis from aromatic amino acids (tyrosine and phenylalanine) or the shikimate pathway. DAHP; PEP; TAT/ASAT (EC 2.6.1.5); HRPR (EC 1.1.1.237); U.E. (uncharacterized enzyme); 4CL (EC 6.2.1.12); HBAT (EC 3.1.2.23); CL (EC 4.1.3.40); PDH (EC 1.3.1.12/1.3.1.13); PDT (EC 4.2.1.51); CM (EC 5.4.99.5); DAHPS (EC 2.5.1.54); DHQS (EC 4.2.3.4); DHQD (EC 4.2.1.10); SDH (EC 1.1.1.25/1.1.5.8/1.1.1.282); SK (EC 2.7.1.71); EPSPS (EC 2.5.1.19); CS (EC 4.2.3.5). Based on information from Kyoto Encyclopedia of Genes and Genomes database [].
